Organism: Homo sapiens
Source: ICELLNET, subfamily

Members (18):
1. ANG, AREG, BTC, DCN, EFEMP1, EFNB1, EGF, EGFR, EPGN, ERBB2, ERBB3, ERBB4, EREG, HBEGF, L1CAM, MIF, SPINK1, TGFA

Category: EGFR family